Causal activity model. Organism: Danio rerio.

1. activity of bcl2l13 [PMID 39175772]
   is causally upstream of or within mitochondrial calcium ion homeostasis [PMID 39175772]
2. activity of bcl2l13 [PMID 39175772]
   is causally upstream of or within regulation of skeletal muscle hypertrophy [PMID 39175772]

Gene products: bcl2l13

Model: Skeletal muscle structure and functionenabled by bcl2l13 Drer